Enzyme class EC 1.20.4.-: Oxidoreductases > Acting on phosphorus or arsenic in donors > With disulfide as acceptor

Members:

- EC 1.20.4.1: arsenate reductase (glutathione/glutaredoxin). [glutaredoxin]-dithiol + arsenate + glutathione + H(+) = glutathionyl-S-S-[glutaredoxin] + arsenite + H2O
- EC 1.20.4.2: methylarsonate reductase. methylarsonate + 2 glutathione + H(+) = methylarsonous acid + glutathione disulfide + H2O
- EC 1.20.4.3: mycoredoxin. [mycoredoxin]-L-cysteine + arseno-mycothiol + H(+) = [mycoredoxin]-S-mycothiol-L-cysteine + arsenite
- EC 1.20.4.4: arsenate reductase (thioredoxin). arsenate + [thioredoxin]-dithiol + H(+) = arsenite + [thioredoxin]-disulfide + H2O
